RGB-286638
Type: synthetic organic

Targets:
- cyclin dependent kinase 1 [CDK1] (inhibitor, inhibition; pIC50 8.7; human; PMID 23807770)
- cyclin dependent kinase 2 [CDK2] (inhibitor, inhibition; pIC50 8.5; human; PMID 23807770)
- cyclin dependent kinase 3 [CDK3] (inhibitor, inhibition; pIC50 8.3; human; PMID 23807770)
- cyclin dependent kinase 4 [CDK4] (inhibitor, inhibition; pIC50 8.4; human; PMID 23807770)
- cyclin dependent kinase 5 [CDK5] (inhibitor, inhibition; pIC50 8.3; human; PMID 23807770)
- cyclin dependent kinase 6 [CDK6] (inhibitor, inhibition; pIC50 7.3; human; PMID 23807770)
- cyclin dependent kinase 7 [CDK7] (inhibitor, inhibition; pIC50 7.4; human; PMID 23807770)
- cyclin dependent kinase 9 [CDK9] (inhibitor, inhibition; pIC50 9.0; human; PMID 23807770)
- fms related receptor tyrosine kinase 3 [FLT3] (inhibitor, inhibition; pIC50 9.0; human; PMID 23807770)
- glycogen synthase kinase 3 beta [GSK3B] (inhibitor, inhibition; pIC50 8.5; human; PMID 23807770)
- Janus kinase 2 [JAK2] (inhibitor, inhibition; pIC50 7.3; human; PMID 23807770)
- mitogen-activated protein kinase 9 [MAPK9] (inhibitor, inhibition; pIC50 7.4; human; PMID 23807770)
- mitogen-activated protein kinase kinase kinase 7 [MAP3K7] (inhibitor, inhibition; pIC50 8.3; human; PMID 23807770)